LldR regulon
Ralstonia eutropha JMP134, RegPrecise 3

Biological process: Lactate utilization
Effector: L-lactate
Regulator family: GntR/Others
Regulator locus tag: Reut_B5449
Regulog: LldR - Ralstonia
Regulator type: Transcription factor
Regulation mode: repressor
Size: 5 genes in 2 operons
Method: comparative genomics reconstruction; positions are relative to the first gene's start codon

Regulated operons:
- lldR. Site: AATTGGTTGGACCAATT at -64 (score 5.9). Genes: lldR (Reut_B5449): Lactate-responsive regulator LldR, GntR family.
- lldE-lldG-lldF-lldP. Site: AATTGGTCCAACCAATT at -85 (score 6.3). Genes: lldE (Reut_B5448): L-lactate dehydrogenase, Fe-S oxidoreductase subunit; lldG (Reut_B5447): L-lactate dehydrogenase, subunit LldG; lldF (Reut_B5446): L-lactate dehydrogenase, iron-sulfur cluster-binding subunit; lldP (Reut_B5445): L-lactate permease.
